Automatic matches of the figure's words to Homo sapiens gene names (unchecked): SMAD2, SMAD3, CAT, SMAD4, NQO1

Caption: Idazoxan induced Nrf2 nuclear translocation by increasing the phosphorylation of Akt, leading to the expression of antioxidant proteins, thereby blocked ROS-induced Smad2/3 signaling, resulting in the inhibition of HSC activation.
Paper: Imidazoline I2 receptor inhibitor idazoxan regulates the progression of hepatic fibrosis via Akt-Nrf2-Smad2/3 signaling pathway. Li Xuanfei, et al. Oncotarget. 2017 Mar 28;8(13):21015-21030. PMC5400562, F8
Pathway figure: Imidazoline I2 receptor inhibitor idazoxan regulates the progression of hepatic fibrosis via Akt-Nrf2-Smad2/3 signaling pathway
